Ortholog: O-methyltransferase
KEGG ortholog K21223
Symbol: kedN1
EC: 2.1.1.-

## Reactions catalysed
* 3,6,7,8-Tetrahydroxy-2-naphthoate <=> 3-Hydroxy-6,7,8-trimethoxy-2-naphthoate (R11388)

## Pathways
* Biosynthesis of enediyne antibiotics (map01059)
* Metabolic pathways (map01100)
* Biosynthesis of secondary metabolites (map01110)

## Modules
* Kedarcidin 2-hydroxynaphthoate moiety biosynthesis, malonyl-CoA => 3,6,8-trihydroxy-2-naphthoate => 3-hydroxy-7,8-dimethoxy-6-isopropoxy-2-naphthoyl-CoA (M00831)

## Functional classification
* KEGG Orthology (KO) > Brite Hierarchies > Protein families: metabolism > Polyketide biosynthesis proteins
* Polyketide biosynthesis proteins > Polyketide tailoring proteins > Methylase

## References
* Lohman JR et al. Cloning and sequencing of the kedarcidin biosynthetic gene cluster from Streptoalloteichus sp. ATCC 53650 revealing new insights into biosynthesis of the enediyne family of antitumor antibiotics. Mol Biosyst 9:478-91 (2013) doi:10.1039/c3mb25523a
